pyridoxal 5'-phosphate salvage I

Organism: Arabidopsis thaliana
Source: AraCyc PMN 17

Reaction steps:
1. H+ + NADPH + pyridoxal <=> NADP+ + pyridoxine (EC 1.1.1.65; PYRIDOXINE-4-DEHYDROGENASE-RXN)
   enzyme: pyridoxal reductase, encoded by PLR1 (AT5G53580); evidence: PMID 21533842. Note: The enzymatic activity of a pyridoxal reductase was identified in Arabidopsis using the homolog of the known enzyme from yeast. The cDNA was cloned and expressed in yeast (Saccharomyces cerevisiae). The protein could not be purified via affinity column chromatography as it partitioned mostly with the insoluble fraction. However, the crude extract of the yeast showed the capability to catalyze the reduction of pyridoxal to generate pyridoxine. The reverse reaction (pyridoxine -> pyridoxal) as known from yeast could not be observed. In addition, the identified gene (At5g53580) when expressed in the background of a PLR1 knock-out mutant of yeast (Sc-KO) was shown to partially rescue the SC-KO phenotype by restoring pyridoxal reductase activity. Furthermore, the T-DNA PLR1 mutant of Arabidopsis plr1-1 had increased activities of two other vitamin B salvage plant enzymes (PDX3, SOS4). Vice versa PDX3 and SOS4 deficient mutants (sos4, pdx3-1, pdx3-2) showed an increased expression of PLR1 whereas genes of the de novo biosynthesis of vitamin B remained unaffected. That indicates a cooperative behavior of PLR1 with the other known vitamin B6 salvage genes emphasizing its association with this pathway [PMID 21533842].
   enzyme: pyridoxine 4-dehydrogenase, encoded by AT2G27680, AT1G06690
2. ATP + pyridoxine => H+ + ADP + pyridoxine 5'-phosphate (EC 2.7.1.35; PNKIN-RXN)
   no enzyme is linked to this step in the database
3. dioxygen + pyridoxine 5'-phosphate => hydrogen peroxide + pyridoxal 5'-phosphate (EC 1.4.3.5; PNPOXI-RXN)
   enzyme: pyridoxal 5'-phosphate synthase, encoded by AT2G46580
   enzyme: pyridoxamine-phosphate oxidase, encoded by AT5G49970; evidence: PMID 17224143. Note: The cDNA encoding pyridoxine (pyridoxamine) 5'-phosphate oxidase (AtPPOX), the bifunctional enzyme catalyzing the oxidative conversion of both pyridoxamine 5'-phosphate (PMP) and pyridoxine 5'-phosphate (PNP) to pyridoxal 5'-phosphate (PLP) has been identified and partially characterized in Arabidopsis thaliana. The molecular function of the enzyme was confirmed by characterizing the recombinant protein expressed in and purified from E. coli as well as through functional complementation of a PPOX knock-out mutant of yeast [PMID 17224143].
4. ATP + pyridoxamine => H+ + ADP + pyridoxamine 5'-phosphate (EC 2.7.1.35; PYRAMKIN-RXN)
   no enzyme is linked to this step in the database
5. dioxygen + H2O + pyridoxamine 5'-phosphate => ammonium + hydrogen peroxide + pyridoxal 5'-phosphate (EC 1.4.3.5; PMPOXI-RXN)
   enzyme: pyridoxal 5'-phosphate synthase, encoded by AT2G46580
   enzyme: pyridoxamine-phosphate oxidase, encoded by AT5G49970; evidence: PMID 17224143. Note: The cDNA encoding pyridoxine (pyridoxamine) 5'-phosphate oxidase (AtPPOX), the bifunctional enzyme catalyzing the oxidative conversion of both pyridoxamine 5'-phosphate (PMP) and pyridoxine 5'-phosphate (PNP) to pyridoxal 5'-phosphate (PLP) has been identified and partially characterized in Arabidopsis thaliana. The molecular function of the enzyme was confirmed by characterizing the recombinant protein expressed in and purified from E. coli as well as through functional complementation of a PPOX knock-out mutant of yeast [PMID 17224143].
6. pyridoxal + ATP => pyridoxal 5'-phosphate + H+ + ADP (EC 2.7.1.35; PYRIDOXKIN-RXN)
   no enzyme is linked to this step in the database

Genes (6): PLR1, AT2G27680, AT1G06690, AT2G46580, PPOX, SOS4

Identifier: PLPSAL-PWY
Pathway class: Vitamin B6 Biosynthesis
References: PMID 16157873, 17512961, 2192609, 10687384, 10024608, 15483325, 12244454, 11910005, 12068103, 7138019, 17224143, 7748903

Summary:
Supporting evidence for this pathway in Arabidopsis thaliana col: This pathway is on the list of Accept-If-Predicted Pathways (AIPP) generated for the COMET project, which includes pathways that are present widely throughout the plant kingdom. The AIPP list contains pathways that are automatically accepted if they are predicted for any plant species database. However, AIPP pathways are not automatically imported into databases if they are not predicted by the Pathologic program. Summary from MetaCyc: Pyridoxal 5'-phosphate (PLP, vitamin B6) is an essential cofactor in all living systems [PMID 7748903]. It is one of the most versatile cofactors and participates in transamination, decarboxylation, racemization, Cα-Cβ cleavage and α-β elimination reactions. PLP plays an important role in amino acid and carbohydrate metabolism and has been implicated in singlet oxygen resistance [PMID 10687384]. Most bacteria, archaebacteria, fungi, and plants synthesize PLP de novo in a single reaction, as described in pyridoxal 5'-phosphate biosynthesis II. Some bacteria use a longer, more complex pathway (see pyridoxal 5'-phosphate biosynthesis I). However, PLP is often synthesized by salvage pathways. This pathway described how PLP can be salvaged from pyridoxal, pyridoxine and pyridoxamine, which are taken up from the environment. The salvage of these three compounds involves only two enzymes - EC 2.7.1.35 and EC 1.4.3.5.
